Regulon: TagR regulon
Organism: Lactobacillus johnsonii NCC 533
Source: RegPrecise 3
Regulator type: Transcription factor
Regulation mode: repressor
Size: 3 genes in 2 operons
Method: comparative genomics reconstruction; positions are relative to the first gene's start codon
Biological process: Tagatose utilization
Effector: Tagatose-6-phosphate
Regulator family: RpiR
Regulator locus tag: LJ0144
Regulog: TagR - Lactobacillaceae

Regulated operons:
Operon tagR
  Site: GGTAAAGTTTTACA at -28 (score 4.7)
  tagR (LJ0144): Tagatose utilization transcriptional regulator TagR, RpiR family
Operon tagK-tagAB
  Site: TGTAAAACTTTACC at -107 (score 4.7)
  tagK (LJ0145): Tagatose-6-phosphate kinase (EC 2.7.1.144) / 1-phosphofructokinase
  tagAB (LJ0146): Tagatose-specific PTS EIIA component (EC 2.7.1.69) / Tagatose-specific PTS EIIBC component (EC 2.7.1.69)
